Reaction: 1,2-Diacyl-sn-glycerol(14:0/18:0) (MNXM1091502) + ATP (MNXM3) = 1-tetradecanoyl-2-octadecanoyl-sn-glycerol-3-phosphate (MNXM1093516) + ADP (MNXM40333)
Not balanced or not checked.
Compounds:
- 1,2-Diacyl-sn-glycerol(14:0/18:0) (MNXM1091502; biggM:12dgr140180)
- ATP (MNXM3; chebi:30616), C10H12N5O13P3, charge -4, SMILES NC1=NC=NC2=C1N=CN2[C@@H]1O[C@H](COP(=O)([O-])OP(=O)([O-])OP(=O)([O-])[O-])[C@@H](O)[C@H]1O
- 1-tetradecanoyl-2-octadecanoyl-sn-glycerol-3-phosphate (MNXM1093516; biggM:pa140180)
- ADP (MNXM40333; chebi:456216), C10H12N5O10P2, charge -3, SMILES NC1=NC=NC2=C1N=CN2[C@@H]1O[C@H](COP(=O)([O-])OP(=O)([O-])[O-])[C@@H](O)[C@H]1O

The same reaction in each source database:
- BiGG: ADP C10H12N5O10P2 + H+ + 1-tetradecanoyl-2-octadecanoyl-sn-glycerol-3-phosphate = ATP C10H12N5O13P3 + 1,2-Diacyl-sn-glycerol(14:0/18:0)

Names: Diacylglycerol kinase(14:0/18:0)

Source identifiers: BiGG DAGK_MYRS_STC_c
MetaNetX MNXR155632
